peonidin + UDP-alpha-D-galactose = peonidin 3-O-beta-D-galactoside + UDP
Rhea reaction RHEA:74127

Left side:
- peonidin [peonidin(1−)]: CHEBI:144779; formula C16H11O6, charge -1; SMILES COc1cc(-c2[o+]c3cc(O)cc([O-])c3cc2[O-])ccc1O
- UDP-alpha-D-galactose [UDP-α-D-galactose(2−)]: CHEBI:66914; formula C15H22N2O17P2, charge -2; SMILES O=c1ccn([C@@H]2O[C@H](COP(=O)([O-])OP(=O)([O-])O[C@H]3O[C@H](CO)[C@H](O)[C@H](O)[C@H]3O)[C@@H](O)[C@H]2O)c(=O)[nH]1
Right side:
- peonidin 3-O-beta-D-galactoside [peonidin 3-O-β-D-galactoside betaine]: CHEBI:193098; formula C22H22O11, charge 0; SMILES COc1cc(-c2[o+]c3cc(O)cc([O-])c3cc2O[C@@H]2O[C@H](CO)[C@H](O)[C@H](O)[C@H]2O)ccc1O
- UDP [UDP(3−)]: CHEBI:58223; formula C9H11N2O12P2, charge -3; SMILES O=c1ccn([C@@H]2O[C@H](COP(=O)([O-])OP(=O)([O-])[O-])[C@@H](O)[C@H]2O)c(=O)[nH]1
Reaction SMILES (left to right): COC1=CC(C2=[O+]C3=C\C(O)=C/C([O-])=C\3C=C2[O-])=CC=C1O.O=C1C=CN([C@@H]2O[C@H](COP(=O)([O-])OP(=O)([O-])O[C@H]3O[C@H](CO)[C@H](O)[C@H](O)[C@H]3O)[C@@H](O)[C@H]2O)C(=O)N1>>COC1=C(O)C=CC(C2=[O+]C3=C\C(O)=C/C([O-])=C\3C=C2O[C@@H]2O[C@H](CO)[C@H](O)[C@H](O)[C@H]2O)=C1.O=C1C=CN([C@@H]2O[C@H](COP(=O)([O-])OP(=O)([O-])[O-])[C@@H](O)[C@H]2O)C(=O)N1
Status: approved, chemically balanced.
Specific form of: an anthocyanidin + UDP-alpha-D-galactose = an anthocyanidin 3-O-beta-D-galactoside + UDP (RHEA:74115)

Enzymes curated in Swiss-Prot (2 proteins, 1 organisms):
- Rhododendron delavayi (Rhododendron) (Rhododendron arboreum subsp. delavayi): 3GT1, Anthocyanidin 3-O-galactosyltransferase 3GT1 (P0DO58; physiological direction left-to-right; experimental; PMID:35651780); 3GT6, Anthocyanidin 3-O-galactosyltransferase 3GT6 (P0DO59; physiological direction left-to-right; experimental; PMID:35651780)

Literature: PMID:35651780
